Tricarboxylic acid cycle in Coxiella burnetii (strain RSA 493 / Nine Mile phase I)

Class: Carbohydrate metabolism

Member: Succinate dehydrogenase cytochrome b556 subunit, gene sdhC (CBU_1403), UniProt P51055
  Cofactors: heme
  Location: Cell inner membrane; Multi-pass membrane protein
  Function: Membrane-anchoring subunit of succinate dehydrogenase (SDH).
Member: Succinate dehydrogenase hydrophobic membrane anchor subunit, gene sdhD (CBU_1402), UniProt P51057
  Cofactors: heme
  Location: Cell inner membrane; Multi-pass membrane protein
  Function: Membrane-anchoring subunit of succinate dehydrogenase (SDH).

Sub-pathway: isocitrate from oxaloacetate
Step 1 of 2: Citrate synthase, gene gltA (CBU_1410), UniProt P18789, EC 2.3.3.16
  oxaloacetate + acetyl-CoA + H2O = citrate + CoA + H(+) [RHEA:16845]
  Regulation: Allosterically inhibited by NADH.

Sub-pathway: succinate from succinyl-CoA (ligase route)
Step 1 of 1: Succinate--CoA ligase [ADP-forming] subunit beta, gene sucC (CBU_1397), UniProt P53592, EC 6.2.1.5
  succinyl-CoA + ADP + phosphate => succinate + ATP + CoA [RHEA:17661]
  succinyl-CoA + GDP + phosphate => GTP + succinate + CoA [RHEA:22120]
  Cofactors: Mg(2+)
  Evidence for the pathway: by sequence model
Step 1 of 1: Succinate--CoA ligase [ADP-forming] subunit alpha, gene sucD (CBU_1396), UniProt P53591, EC 6.2.1.5
  succinyl-CoA + ADP + phosphate => succinate + ATP + CoA [RHEA:17661]
  succinyl-CoA + GDP + phosphate => GTP + succinate + CoA [RHEA:22120]
  Evidence for the pathway: by sequence model

Sub-pathway: fumarate from succinate (bacterial route)
Step 1 of 1: Succinate dehydrogenase flavoprotein subunit, gene sdhA (CBU_1401), UniProt P51054, EC 1.3.5.1
  a quinone + succinate = fumarate + a quinol [RHEA:40523]
  Cofactors: FAD
  Location: Cell inner membrane; Peripheral membrane protein; Cytoplasmic side
  Evidence for the pathway: by similarity
Step 1 of 1: Succinate dehydrogenase iron-sulfur subunit, gene sdhB (CBU_1400), UniProt P51053, EC 1.3.5.1
  a quinone + succinate = fumarate + a quinol [RHEA:40523]
  Cofactors: [2Fe-2S] cluster, [3Fe-4S] cluster, [4Fe-4S] cluster

Sub-pathway: (S)-malate from fumarate
Step 1 of 1: Fumarate hydratase class II, gene fumC (CBU_1096), UniProt Q83CL8, EC 4.2.1.2
  (S)-malate = fumarate + H2O [RHEA:12460]
  Location: Cytoplasm
  Function: Involved in the TCA cycle. Catalyzes the stereospecific interconversion of fumarate to L-malate.
  Evidence for the pathway: by sequence model
